# DLG4-GRIK5 complex

Organism: Homo sapiens
Source: CORUM
Cell line: HEK293 cells
Purification: coimmunoprecipitation; far western blotting
Reference: PMID 9808460

The organization and electrophysiological properties of synaptic kainate receptors are modified by association with members of the SAP90/PSD-95 family and native GluR6/KA2 receptors associated with SAP proteins exhibit slow desensitization properties (PMID: 9808460).

Subunits (2):
- DLG4 (discs large MAGUK scaffold protein 4): Disks large homolog 4
- GRIK5 (glutamate ionotropic receptor kainate type subunit 5): Glutamate receptor ionotropic, kainate 5

Synonyms: KA2-SAP90 complex
Functions: glutamate-gated receptor activity; kainate selective glutamate receptor activity; glutamate receptor binding
Drugs: Topiramate reduces membrane depolarization by AMPA/Kainate receptors. The efficacy of topiramate in migraine is likely due to inhibitory effects on the AMPA and kainate subtypes of glutamate receptors and, to a lesser extent, voltage-gated calcium channels (PMID: 32119417). Topiramate was also found to alter the gut microbiome to aid in its anti-seizure effect (PMID: 37942078).
